MNXR95831: AMP transport inout via proton symport

Reaction: PMF [side 1] + AMP [side 1] = PMF [side 2] + AMP [side 2]
Mass and charge balanced. Transport between compartments.

The same reaction in each source database:
- BiGG AMPt6 (AMP transport inout via proton symport): AMP C10H12N5O7P [cytosol] + H+ [cytosol] = AMP C10H12N5O7P [extracellular] + H+ [extracellular]
- ModelSEED rxn05497 (TRANS-RXNBWI-115572.ce.maizeexp.AMP_AMP; AMP transport in/out via proton symport): AMP [outside] + H+ [outside] = AMP [inside] + H+ [inside]
- VMH AMPt2: h [extracellular] + AMP [extracellular] => h [cytosol] + AMP [cytosol]
- VMH AMPt2pp: h [periplasm] + AMP [periplasm] => h [cytosol] + AMP [cytosol]
